Organism: Homo sapiens
Source: UbiBrowser, known E3 ligase substrates

Substrates (1):
- SPIN4 (spindlin family member 4): PMID 33636084

E3 family: Other
E3 ubiquitin ligase: DCAF16 (DDB1 and CUL4 associated factor 16)
